DUMP biosynthesis in Acinetobacter baumannii (strain ATCC 17978 / DSM 105126 / CIP 53.77 / LMG 1025 / NCDC KC755 / 5377)

Class: Pyrimidine metabolism

Sub-pathway: dUMP from dCTP (dUTP route)
Step 1 of 2: dCTP deaminase, gene dcd (A1S_0784), UniProt A3M2T0, EC 3.5.4.13
  dCTP + H2O + H(+) = dUTP + NH4(+) [RHEA:22680]
  Evidence for the pathway: by sequence model
Step 2 of 2: Deoxyuridine 5'-triphosphate nucleotidohydrolase, gene dut (A1S_0886), UniProt A3M324, EC 3.6.1.23
  dUTP + H2O = dUMP + diphosphate + H(+) [RHEA:10248]
  Cofactors: Mg(2+)
  Function: This enzyme is involved in nucleotide metabolism: it produces dUMP, the immediate precursor of thymidine nucleotides and it decreases the intracellular concentration of dUTP so that uracil cannot be incorporated into DNA.
  Evidence for the pathway: by sequence model
